2-Thiolation of uridine: reactions of human microbiome metabolites

Source: MiMeDB, the Microbial Metabolites Database

Reactions (main precursor => main product)
Uridine 5'-monophosphate => L-Cysteine; enzyme: tRNA-specific 2-thiouridylase MnmA; found in 723 microbes; source RHEA